GDP-glucose biosynthesis

Organism: Homo sapiens
Source: HumanCyc (Pathway Commons 12) PWY-5661

About 50 different nucleoside diphosphate sugars have been isolated, and many of these have been shown to be intermediates in the biosynthesis of various types of complex carbohydrates (PMID 11082198). These substances and the enzymes involved in their synthesis, i.e., the nucleoside diphosphate sugar pyrophosphorylases, have been found in many organisms, including microorganisms, plants and animals (PMID 6034677). The biological synthesis of GDP-alpha-D-glucose was first described in 1961 in bovine mammary gland (PMID 13876631). The authors found that it was synthesized from GTP and alpha-D-glucose 1-phosphate by the enzyme glucose-1-phosphate guanylyltransferase, which they partially purified. A similar enzyme was partially purified from human mast cell tumors (PMID 6034677). That enzyme also had GDP-D-mannose pyrophosphorylase activity. Surprisingly, no further work has focused on this enzyme since the 1967 publication. A dimeric enzrxn-14249 (EC 2.7.7.13) has been purified from pig liver, and was shown to have higher activity with GDP-alpha-D-glucose (assayed in the reverse direction) than with GDP-alpha-D-mannose (PMID 7688733). The purified small subunit from that enzyme was able to catalyze the enzrxn-14249 activity on its own, but had no activity with alpha-D-glucose 1-phosphate, prompting the authors to suggest that the (uncharacterized) large subunit may be responsible for the enzrxn-14250 activity. This hypothesis has not been tested yet (PMID 11082198).
Evidence (PubMed): 13876631

Steps in order:

1. beta-D-glucose + ATP → beta-D-glucose 6-phosphate + ADP + H+
Inputs: ATP + beta-D-glucose
Outputs: ADP + H+ + beta-D-glucose 6-phosphate
Location: cytosol
Catalysed by: HK IV (GCK) | hexokinase (HS15971-MONOMER) | Putative hexokinase HKDC1 (EC 2.7.1.2)
Followed by: step 2

2. alpha-D-glucose 6-phosphate ↔ beta-D-glucose 6-phosphate
Inputs: alpha-D-glucose 6-phosphate
Outputs: beta-D-glucose 6-phosphate
Reversible.
Location: cytosol
EC 5.1.3.15
Followed by: step 3

3. alpha-D-glucose 1-phosphate ↔ alpha-D-glucose 6-phosphate
Inputs: alpha-D-glucose 1-phosphate
Outputs: alpha-D-glucose 6-phosphate
Reversible.
Location: cytosol
Catalysed by: PGM 1 (PGM1) [cytoplasm]; activated by Mg2+ | PGM-RP (PGM5) [plasma membrane] | PGM 2 (PGM2); activated by Mg2+ | phosphoglucomutase | phosphoglucomutase 1 (fragment) (HS10556-MONOMER) [cytoplasm] (EC 5.4.2.2)
Evidence (PubMed): 2533352
Followed by: step 4

4. alpha-D-glucose 1-phosphate + GTP + H+ → GDP-alpha-D-glucose + diphosphate
Inputs: alpha-D-glucose 1-phosphate + H+ + GTP
Outputs: diphosphate + GDP-alpha-D-glucose
Location: cytosol
Catalysed by: glucose-1-phosphate guanylyltransferase (MONOMER-13386); inhibited by alpha-D-mannose 1-phosphate (EC 2.7.7.34)
Evidence (PubMed): 6034677

Genes (9): GCK, HKDC1, HS10556-MONOMER, HS15971-MONOMER, MONOMER-13386, PGM1, PGM2, PGM5, phosphoglucomutase